Pathway: NAD(+) biosynthesis
Organism: Brucella canis (strain ATCC 23365 / NCTC 10854 / RM-666)

Class: Cofactor biosynthesis

Sub-pathway: nicotinate D-ribonucleotide from nicotinate
Step 1 of 1: Nicotinate phosphoribosyltransferase, gene pncB (BCAN_A0115), UniProt A9M757, EC 6.3.4.21
  5-phospho-alpha-D-ribose 1-diphosphate + nicotinate + ATP + H2O = nicotinate beta-D-ribonucleotide + ADP + phosphate + diphosphate [RHEA:36163]
  Function: Catalyzes the synthesis of beta-nicotinate D-ribonucleotide from nicotinate and 5-phospho-D-ribose 1-phosphate at the expense of ATP.
  Evidence for the pathway: by sequence model
